oxalomalic acid
Sus scrofa, Comparative Toxicogenomics Database, MeSH C015407

Oxalomalic acid results in decreased expression of protein:
- BCL2 (PMID 16785314)

Oxalomalic acid results in decreased activity of protein:
- IDH2 (PMID 16785314)

Interactions in context:
- oxalomalic acid promotes the reaction [Cadmium Chloride results in increased cleavage of CASP3 protein] (PMID 16785314)
- oxalomalic acid promotes the reaction [Cadmium results in increased cleavage of CASP3 protein] (PMID 16785314)
- oxalomalic acid promotes the reaction [Cadmium Chloride results in decreased activity of GLRX protein] (PMID 16785314)
- oxalomalic acid promotes the reaction [Cadmium results in decreased activity of GLRX protein] (PMID 16785314)
- [oxalomalic acid results in decreased activity of IDH2 protein] which results in increased susceptibility to Cadmium (PMID 16785314)
- [oxalomalic acid results in decreased activity of IDH2 protein] which results in increased susceptibility to Cadmium Chloride (PMID 16785314)
- oxalomalic acid promotes the reaction [Cadmium Chloride results in increased cleavage of PARP1 protein] (PMID 16785314)
- oxalomalic acid promotes the reaction [Cadmium results in increased cleavage of PARP1 protein] (PMID 16785314)
